MNXR134248: 3-Chloro-D-alanine chloride-lyase (deaminating)

Reaction: pyruvate (MNXM23) + NH4(+) (MNXM729302) = 3-chloro-L-alanine (MNXM733149) + H2O (WATER)
Not balanced or not checked.
EC numbers: 4.5.1.2 (3-chloro-D-alanine dehydrochlorinase)

The same reaction in each source database:
- ModelSEED rxn00759 (3-Chloro-D-alanine chloride-lyase (deaminating)): H2O + 3-Chloro-D-alanine = NH3 + Pyruvate + H+
